MNXR103579: RE1925

Reaction: H(+) + (S)-N-Methylsalsolinol + H2O = 3-methoxytyramine + acetaldehyde
Mass and charge balanced.
Compounds:
- H(+) (MNXM1; mnx:PROTON), H, charge 1, SMILES [H+]
- (S)-N-Methylsalsolinol (MNXM31861; chebi:88540), C11H15NO2, charge 0, SMILES C[C@H]1C2=C(C=C(O)C(O)=C2)CCN1C
- H2O (WATER; mnx:WATER), H2O, charge 0, SMILES [H]O[H]
- 3-methoxytyramine (MNXM3848; chebi:192089), C9H14NO2, charge 1, SMILES COC1=CC(CC[NH3+])=CC=C1O
- acetaldehyde (MNXM75; chebi:15343), C2H4O, charge 0, SMILES CC=O

The same reaction in each source database:
- BiGG RE1925C (RE1925): H2O H2O + N-methylsalsolinol = Acetaldehyde + 3-Methoxytyramine
- VMH RE1925C: 3-Methoxytyramine + Acetaldehyde => Water + N-methylsalsolinol
